L-tryptophan biosynthesis in Prochlorococcus marinus (strain AS9601)

Class: Amino-acid biosynthesis

Sub-pathway: L-tryptophan from chorismate
Step 2 of 5: Anthranilate phosphoribosyltransferase, gene trpD (A9601_09081), UniProt A2BQY1, EC 2.4.2.18
  N-(5-phospho-beta-D-ribosyl)anthranilate + diphosphate = 5-phospho-alpha-D-ribose 1-diphosphate + anthranilate [RHEA:11768]
  Cofactors: Mg(2+)
  Evidence for the pathway: by sequence model
Step 4 of 5: Indole-3-glycerol phosphate synthase, gene trpC (A9601_14961), UniProt A2BSL8, EC 4.1.1.48
  1-(2-carboxyphenylamino)-1-deoxy-D-ribulose 5-phosphate + H(+) = (1S,2R)-1-C-(indol-3-yl)glycerol 3-phosphate + CO2 + H2O [RHEA:23476]
  Evidence for the pathway: by sequence model
Step 5 of 5: Tryptophan synthase beta chain, gene trpB (A9601_01821), UniProt A2BNV9, EC 4.2.1.20
  (1S,2R)-1-C-(indol-3-yl)glycerol 3-phosphate + L-serine = D-glyceraldehyde 3-phosphate + L-tryptophan + H2O [RHEA:10532]
  Cofactors: pyridoxal 5'-phosphate
  Function: The beta subunit is responsible for the synthesis of L-tryptophan from indole and L-serine.
  Evidence for the pathway: by sequence model
